SGF29 (SGD:S000000516)
Organism: Saccharomyces cerevisiae S288C
Type: Gene Ontology causal activity model

Annotated activities:
- SGF29 has histone H3K4me3 reader activity [PMID 21685874]
- SGF29 acts in intracellular protein localization [PMID 22224423]
- SGF29 acts in SAGA complex localization to transcription regulatory region [PMID 21685874]
- SGF29 acts in positive regulation of transcription by RNA polymerase II [PMID 21685874]
Other statements:
- SGF29 (part of ADA complex) [PMID 21734642]
- SGF29 (part of SAGA complex) [PMID 12052880]